MNXR181740: aldehyde dehydrogenase [NAD(P)+]

Reaction: NADH + (11Z)-eicosenoate = Palustradienal + NAD(+) + H2O
Not balanced or not checked.
Compounds:
- NADH (MNXM10; chebi:57945), C21H27N7O14P2, charge -2, SMILES NC(=O)C1=CN([C@@H]2O[C@H](COP(=O)([O-])OP(=O)([O-])OC[C@H]3O[C@@H](N4C=NC5=C4N=CN=C5N)[C@H](O)[C@@H]3O)[C@@H](O)[C@H]2O)C=CC1
- (11Z)-eicosenoate (MNXM1107952; chebi:32426), C20H37O2, charge -1, SMILES CCCCCCCC/C=C\CCCCCCCCCC(=O)[O-]
- Palustradienal (MNXM7620; chebi:81595), C20H30O, charge 0, SMILES CC(C)C1=CC2=C(CC1)[C@@]1(C)CCC[C@@](C)(C=O)[C@@H]1CC2
- NAD(+) (MNXM8; chebi:57540), C21H26N7O14P2, charge -1, SMILES NC(=O)C1=CC=C[N+]([C@@H]2O[C@H](COP(=O)([O-])OP(=O)([O-])OC[C@H]3O[C@@H](N4C=NC5=C4N=CN=C5N)[C@H](O)[C@@H]3O)[C@@H](O)[C@H]2O)=C1
- H2O (WATER; mnx:WATER), H2O, charge 0, SMILES [H]O[H]
EC numbers: 1.2.1.5 (aldehyde dehydrogenase [NAD(P)(+)])

The same reaction in each source database:
- ModelSEED rxn36423 (aldehyde dehydrogenase [NAD(P)+]; ALDEHYDE-DEHYDROGENASE-NADORNOP+-RXN.c.metaexp.CPD-12189_CPD-8716_NAD_NADH; ALDH; aldehyde:NAD(P)+ oxidoreductase): H2O + NAD + 6 H+ + Palustradienal = NADH + Icosenoic acid
